Pathway: gluconeogenesis
Organism: Mycoplasmopsis pulmonis (strain UAB CTIP) (Mycoplasma pulmonis)

Class: Carbohydrate biosynthesis

Member: Glucose-6-phosphate isomerase, gene pgi (MYPU_1310), UniProt Q98R79, EC 5.3.1.9
  alpha-D-glucose 6-phosphate = beta-D-fructose 6-phosphate [RHEA:11816]
  Location: Cytoplasm
  Evidence for the pathway: by sequence model
Member: Triosephosphate isomerase, gene tpiA (MYPU_4580), UniProt Q98QA8, EC 5.3.1.1
  D-glyceraldehyde 3-phosphate = dihydroxyacetone phosphate [RHEA:18585]
  Location: Cytoplasm
  Function: Involved in the gluconeogenesis. Catalyzes stereospecifically the conversion of dihydroxyacetone phosphate (DHAP) to D-glyceraldehyde-3-phosphate (G3P).
  Evidence for the pathway: by sequence model
